Increase, transcription of the dopamine receptor (drd) gene.
Key event 2381, AOP-Wiki

Level of organisation: Molecular
Upstream events: Disruption of the regulatory function of dopamine signaling components.
Downstream events: Increase, Dopaminergic activity

Part of:
- Behavioral abnormalities due to increased expression of dopamine transporter and receptor-related genes (AOP 611, as key event)